Regulon: MntR regulon
Species: Xanthomonas campestris pv. campestris str. ATCC 33913
Database: RegPrecise 3
Biological process: Manganese homeostasis
Effector: Manganese ion, (Mn2+)
Regulator family: DtxR
Regulator locus tag: XCC2170
Regulog: MntR - Xanthomonadales
Regulator type: Transcription factor
Regulation mode: repressor
Size: 2 genes in 2 operons
Method: comparative genomics reconstruction; positions are relative to the first gene's start codon

Regulated operons:
Operon mntR
  Site: GATATAGCAAGTGCTATGCT at -113 (score 6.2)
  mntR (XCC2170): Manganese homeostasis transcriptional regulator MntR, DtxR family
Operon mntH
  Site: AGCATAGCACTTGCTATATC at -50 (score 6.2)
  mntH (XCC2171): Manganese transporter, NRAMP family
